Leukodystrophy, Hypomyelinating, with Hypodontia and Hypogonadotropic Hypogonadism
Organism: Homo sapiens
Source: DisGeNet, disease

Members (3):
POLR1C, POLR3A, POLR3B